# 5,6-dihydroxy-3-methyl-2-oxo-1,2,5,6-tetrahydroquinoline dehydrogenase
EC 1.3.1.65
Class: Oxidoreductases > Acting on the CH-CH group of donors > With NAD+ or NADP+ as acceptor
Systematic name: 5,6-dihydroxy-3-methyl-2-oxo-1,2,5,6-tetrahydroquinoline:NAD+ oxidoreductase

[Reaction]
5,6-dihydroxy-3-methyl-2-oxo-1,2,5,6-tetrahydroquinoline + NAD+ = 5,6-dihydroxy-3-methyl-2-oxo-1,2-dihydroquinoline + NADH + H+

[Reactions in KEGG]
5,6-Dihydroxy-3-methyl-2-oxo-1,2,5,6-tetrahydroquinoline + NAD+ <=> 5,6-Dihydroxy-3-methyl-2-oxo-1,2-dihydroquinoline + NADH + H+ (R05312)

[Substrates]
5,6-dihydroxy-3-methyl-2-oxo-1,2,5,6-tetrahydroquinoline; NAD+

[Products]
5,6-dihydroxy-3-methyl-2-oxo-1,2-dihydroquinoline; NADH; H+

[Comment]
Acts in the reverse direction to form part of the 3-methylquinoline degradation pathway in bacteria.

[History]
EC 1.3.1.65 created 2000

[References]
Schach S et al. Microbial metabolism of quinoline and related compounds. XVII. Degradation of 3-methylquinoline by Comamonas testosteroni 63. Biol Chem Hoppe Seyler 374:175-81 (1993) PMID:8489738
